Text mining of the figure suggests these Homo sapiens genes: GADD45B, BCL2, GADD45A, ELF3, CDK9, CDK4, CDK2, CDK6, SRM, BRCA1, BARD1, MAP2K6, TGIF2, CDC27, PCNA, TEF

Caption: Effects of Taxotere and Furtulon on cell cycle, apoptosis, and other pathway related gene expression analyzed and visualized by GenMAPP software integrated with cDNA microarray data. A: PC3 cells. B: LNCaP cells. (positive value: increase in fold change; negative value: decrease in fold change; A: PC3 cells; B: LNCaP cells)
Paper: Gene expression profiling revealed novel mechanism of action of Taxotere and Furtulon in prostate cancer cells. Yiwei Li, et al. BMC Cancer. 2005;5:7-7. PMC548501, F4
Pathway figure: Taxotere and Furtulon on cell cycle, apoptosis, and other pathway related gene expression analyzed and visualized by GenMAPP software integrated with cDNA microarray data
